Ligand: SB-649868
Type: synthetic organic

Targets:
- OX1 receptor [Hcrtr1] (antagonist; pKB 10.0; rat; PMID 24376396)
- OX1 receptor [Hcrtr1] (antagonist; pKB 8.3; mouse; PMID 24376396)
- OX1 receptor [HCRTR1] (antagonist; pKB 9.3; human; PMID 24376396)
- OX1 receptor [HCRTR1] (antagonist; pKi 9.1; human; PMID 21831639)
- OX1 receptor [HCRTR1] (antagonist; pKi 9.1-9.6; human; PMID 20565075, 21831639, 24376396)
- OX2 receptor [HCRTR2] (antagonist; pKi 8.9-9.8; human; PMID 20565075, 24376396)
- OX2 receptor [HCRTR2] (antagonist; pKB 9.6; human; PMID 24376396)
- OX2 receptor [Hcrtr2] (antagonist; pKB 9.7; rat; PMID 24376396)
- OX2 receptor [Hcrtr2] (antagonist; pKB 8.8; mouse; PMID 24376396)